Organism: Homo sapiens
Category: Metabolite Pathway / Metabolic

Compounds and other labels in the diagram:
Amino acids; Protein

Pathway: Choriogonadotropin alfa Drug Metabolism (SMP0127782)